Reaction: H+ + NADPH + O2 + Cholesterol <-> H2O + NADP+ + 22beta-Hydroxycholesterol (SABIO-RK)